Reaction: NADH + H+ + Phenylglyoxal <-> NAD+ + (R)-2-Hydroxy-2-phenylacetaldehyde (SABIO-RK)

Ovis aries: L-iditol 2-dehydrogenase (EC 1.1.1.14), SORD (P07846). Source: Substrate specificity of sheep liver sorbitol dehydrogenase (PMID 9461546).
  - NADH + Phenylglyoxal + H+ => (R)-2-Hydroxy-2-phenylacetaldehyde + NAD+; tissue liver; pH 7.4, 23.5 °C; Km(Phenylglyoxal) 0.088 M, concentration(NADH) 0.0001 M, kcat 13 s^-1, concentration(Phenylglyoxal) 0.0176 to 0.44 M